sintGEM: Reactions with no subsystem (part 5 of 12)
Organism: Sungouiella intermedia
1939 reactions and 441 genes.

- ceramide-2' (C26) [Golgi] + 1-phosphatidyl-1D-myo-inositol (1-18:1, 2-18:1) [Golgi membrane] → inositol-P-ceramide B' (C26) [Golgi] + diglyceride (1-18:1, 2-18:1) [Golgi membrane]. IPC synthase (PI (1-18:1, 2-18:1) ceramide-2' (C26)) (EC 2.-.-.-), encoded by YDR367W [Seq_176] and YKL004W [Seq_2946]. PMID 18296751, 9092515.
- ceramide-2' (C26) [Golgi] → 0.696195 ceramide backbone [Golgi] + 0.284483 C18:0 chain [cytoplasm] + 0.396698 C26:0 chain [cytoplasm]. ceramide-2' (C26) [Golgi] SLIME rxn, no gene assigned. NOTES: pseudo-reaction part of the SLIMEr formalism (PR #112); units in mg/gDWh
- ceramide-2 (C26) [Golgi] ⇌ ceramide-2 (C26) [endoplasmic reticulum]. ceramide transport, no gene assigned.
- ceramide-2 (C26) + H+ + NADPH + oxygen → ceramide-3 (C26) + H2O + NADP(+) in the endoplasmic reticulum. ceramide-3 synthase (26C) (EC 1.-.-.-), encoded by YMR272C [Seq_1658]. PMID 18296751, 9368039.
- ceramide-3 (C26) + H+ + NADPH + oxygen → ceramide-4 (C26) + H2O + NADP(+) in the endoplasmic reticulum. ceramide-4 synthase (26C) (EC 1.-.-.-), encoded by YMR272C [Seq_1658]. PMID 18296751, 9368039.
- ceramide-4 (C26) [Golgi] ⇌ ceramide-4 (C26) [endoplasmic reticulum]. ceramide transport, no gene assigned.
- ceramide-3 (C26) [endoplasmic reticulum] ⇌ ceramide-3 (C26) [Golgi]. ceramide-3 (Phytosphingosine:n-C26:0OH) transport, no gene assigned. PMID 12484746.
- ceramide-3 (C26) [Golgi] + 1-phosphatidyl-1D-myo-inositol (1-16:0, 2-16:1) [Golgi membrane] → inositol-P-ceramide C (C26) [Golgi] + diglyceride (1-16:0, 2-16:1) [Golgi membrane]. IPC synthase (PI (1-16:0, 2-16:1) ceramide-3 (C26)) (EC 2.-.-.-), encoded by YDR367W [Seq_176] and YKL004W [Seq_2946]. PMID 18296751, 9092515.
- inositol-P-ceramide C (C26) [Golgi] → 0.954317 inositol-P-ceramide backbone [Golgi] + 0.284483 C18:0 chain [cytoplasm] + 0.396698 C26:0 chain [cytoplasm]. inositol-P-ceramide C (C26) [Golgi] SLIME rxn, no gene assigned. NOTES: pseudo-reaction part of the SLIMEr formalism (PR #112); units in mg/gDWh
- inositol-P-ceramide C (C26) [Golgi] ⇌ inositol-P-ceramide C (C26) [endoplasmic reticulum]. IPC transport, no gene assigned.
- ceramide-3 (C26) [Golgi] + 1-phosphatidyl-1D-myo-inositol (1-16:1, 2-16:1) [Golgi membrane] → inositol-P-ceramide C (C26) [Golgi] + diglyceride (1-16:1, 2-16:1) [Golgi membrane]. IPC synthase (PI (1-16:1, 2-16:1) ceramide-3 (C26)) (EC 2.-.-.-), encoded by YDR367W [Seq_176] and YKL004W [Seq_2946]. PMID 18296751, 9092515.
- ceramide-3 (C26) [Golgi] + 1-phosphatidyl-1D-myo-inositol (1-18:0, 2-16:1) [Golgi membrane] → inositol-P-ceramide C (C26) [Golgi] + diglyceride (1-18:0, 2-16:1) [Golgi membrane]. IPC synthase (PI (1-18:0, 2-16:1) ceramide-3 (C26)) (EC 2.-.-.-), encoded by YDR367W [Seq_176] and YKL004W [Seq_2946]. PMID 18296751, 9092515.
- ceramide-3 (C26) [Golgi] + 1-phosphatidyl-1D-myo-inositol (1-18:1, 2-16:1) [Golgi membrane] → inositol-P-ceramide C (C26) [Golgi] + diglyceride (1-18:1, 2-16:1) [Golgi membrane]. IPC synthase (PI (1-18:1, 2-16:1) ceramide-3 (C26)) (EC 2.-.-.-), encoded by YDR367W [Seq_176] and YKL004W [Seq_2946]. PMID 18296751, 9092515.
- ceramide-3 (C26) [Golgi] + 1-phosphatidyl-1D-myo-inositol (1-16:0, 2-18:1) [Golgi membrane] → inositol-P-ceramide C (C26) [Golgi] + diglyceride (1-16:0, 2-18:1) [Golgi membrane]. IPC synthase (PI (1-16:0, 2-18:1) ceramide-3 (C26)) (EC 2.-.-.-), encoded by YDR367W [Seq_176] and YKL004W [Seq_2946]. PMID 18296751, 9092515.
- ceramide-3 (C26) [Golgi] + 1-phosphatidyl-1D-myo-inositol (1-16:1, 2-18:1) [Golgi membrane] → inositol-P-ceramide C (C26) [Golgi] + diglyceride (1-16:1, 2-18:1) [Golgi membrane]. IPC synthase (PI (1-16:1, 2-18:1) ceramide-3 (C26)) (EC 2.-.-.-), encoded by YDR367W [Seq_176] and YKL004W [Seq_2946]. PMID 18296751, 9092515.
- ceramide-3 (C26) [Golgi] + 1-phosphatidyl-1D-myo-inositol (1-18:0, 2-18:1) [Golgi membrane] → inositol-P-ceramide C (C26) [Golgi] + diglyceride (1-18:0, 2-18:1) [Golgi membrane]. IPC synthase (PI (1-18:0, 2-18:1) ceramide-3 (C26)) (EC 2.-.-.-), encoded by YDR367W [Seq_176] and YKL004W [Seq_2946]. PMID 18296751, 9092515.
- ceramide-3 (C26) [Golgi] + 1-phosphatidyl-1D-myo-inositol (1-18:1, 2-18:1) [Golgi membrane] → inositol-P-ceramide C (C26) [Golgi] + diglyceride (1-18:1, 2-18:1) [Golgi membrane]. IPC synthase (PI (1-18:1, 2-18:1) ceramide-3 (C26)) (EC 2.-.-.-), encoded by YDR367W [Seq_176] and YKL004W [Seq_2946]. PMID 18296751, 9092515.
- ceramide-3 (C26) [Golgi] → 0.712194 ceramide backbone [Golgi] + 0.284483 C18:0 chain [cytoplasm] + 0.396698 C26:0 chain [cytoplasm]. ceramide-3 (C26) [Golgi] SLIME rxn, no gene assigned. NOTES: pseudo-reaction part of the SLIMEr formalism (PR #112); units in mg/gDWh
- choline [cell envelope] ⇌ choline [cytoplasm]. choline transport, encoded by YOR161C [Seq_2520] or YGL077C [Seq_4958] or YGL077C [Seq_5123].
- choline [cytoplasm] ⇌ choline [extracellular]. Protein PNS1 (pH nine-sensitive protein 1), encoded by YOR161C [Seq_2520]. NOTES: added after new annotation (PR #142)
- choline [extracellular] + H+ [extracellular] → choline [cytoplasm] + H+ [cytoplasm]. choline transport, encoded by YGL077C [Seq_4958] or YGL077C [Seq_5123].
- chorismate → 4-hydroxybenzoate + pyruvate in the cytoplasm. chorismate pyruvate lyase, no gene assigned.
- CMP + H2O → cytosine + ribose-5-phosphate in the cytoplasm. CMP nucleosidase, no gene assigned.
- CO2 [cytoplasm] ⇌ CO2 [endoplasmic reticulum]. CO2 transport, no gene assigned.
- CO2 [nucleus] ⇌ CO2 [cytoplasm]. CO2 transport, no gene assigned.
- CO2 [cytoplasm] ⇌ CO2 [peroxisome]. CO2 transport, no gene assigned.
- CO2 [cytoplasm] ⇌ CO2 [mitochondrion]. CO2 transport, no gene assigned.
- CO2 [cytoplasm] ⇌ CO2 [extracellular]. CO2 transport, no gene assigned.
- CoA [cytoplasm] ⇌ CoA [endoplasmic reticulum]. coenzyme A transport, no gene assigned.
- CoA [cytoplasm] ⇌ CoA [nucleus]. coenzyme A transport, no gene assigned.
- CoA [peroxisome] ⇌ CoA [cytoplasm]. coenzyme A transport, no gene assigned.
- ATP + CMP → ADP + CDP in the cytoplasm. cytidylate kinase (CMP), encoded by YKL024C [Seq_2406]. NOTES: added after Gapfilling;
- CDP [cytoplasm] ⇌ CDP [nucleus]. CDP transport, no gene assigned.
- CDP [cytoplasm] ⇌ CDP [endoplasmic reticulum membrane]. CDP transport, cytoplasm-ER membrane, no gene assigned.
- ATP + dCMP ⇌ ADP + dCDP in the cytoplasm. cytidylate kinase (dCMP), no gene assigned.
- dCDP [cytoplasm] ⇌ dCDP [nucleus]. dCDP transport, no gene assigned.
- D-arabinose [extracellular] ⇌ D-arabinose [cytoplasm]. D-arabinose transport, encoded by YHR096C [Seq_1183] or YHR096C [Seq_4936].
- D-arabinose + NAD → D-arabinono-1,4-lactone + H+ + NADH in the cytoplasm. D-arabinose 1-dehydrogenase (NAD) (EC 1.1.1.116), encoded by YMR041C [Seq_2297]. PMID 17097644.
- D-arabinono-1,4-lactone + oxygen ⇌ dehydro-D-arabinono-1,4-lactone + hydrogen peroxide in the cytoplasm. D-arabinono-1,4-lactone oxidase (EC 1.1.3.37), encoded by YML086C [Seq_5271]. PMID 10508108.
- D-arabinose + H+ + NADPH → NADP(+) + D-arabinitol in the cytoplasm. arabinose reductase (D-arabinose), encoded by xyl1 [XYL1] or YHR104W [Seq_3482] or xyl1_2 [XYL1_2]. NOTES: added after the Biolog update (PR #149); D-arabinose_C Source
- NAD + D-arabinitol → D-xylulose + H+ + NADH in the cytoplasm. D-arabinitol:NAT 4-oxidoreductase (EC 1.1.1.11), no gene assigned. NOTES: added after the Biolog update (PR #149); rhea:17921;D-arabinose_C Source
- NAD + D-arabinitol ⇌ H+ + NADH + D-ribulose in the cytoplasm. D-arabinitol:D+ 2-oxidoreductase (D-ribulose-forming) (EC 1.1.1.250), encoded by Seq_3314.
- ADP + D-ribulose 5-phosphate + H+ ⇌ ATP + D-ribulose in the cytoplasm. ATP:D-ribulose 5-phosphotransferase (EC 2.7.1.16, 2.7.1.47), encoded by Seq_1610. NOTES: added after Gapfilling;
- D-erythrose 4-phosphate [cytoplasm] ⇌ D-erythrose 4-phosphate [mitochondrion]. D-erythrose 4-phosphate transport, no gene assigned.
- alpha-D-glucosamine 6-phosphate [extracellular] ⇌ alpha-D-glucosamine 6-phosphate [cytoplasm]. D-glucosamine 6-phosphate uniport, no gene assigned.
- alpha-D-glucosamine 6-phosphate + H2O → ammonium + D-fructose 6-phosphate in the cytoplasm. glucosamine-6-phosphate deaminase, encoded by Seq_1820. PMID 369615. NOTES: added after Gapfilling;
- D-tagatofuranose 6-phosphate ⇌ D-fructose 6-phosphate in the cytoplasm. D-tagatose 6-phosphate 4-epimerase, no gene assigned. NOTES: added after the Biolog update (PR #149); D-tagatose_C Source
- alpha-D-glucosamine 6-phosphate + H2O ⇌ ammonium + beta-D-Fructose 6-phosphate in the cytoplasm. MNXR115917 (EC 3.5.99.6), encoded by Seq_1820.
- ATP + beta-D-Fructose 6-phosphate → ADP + beta-D-fructose 2,6-bisphosphate + H+ in the cytoplasm. ATP:D-fructose-6-phosphate 2-phosphotransferase (EC 2.7.1.105, 3.1.3.46), encoded by YLR345W [Seq_5421]. NOTES: added after new annotation (PR #142)
- D-xylose [extracellular] ⇌ D-xylose [cytoplasm]. D-xylose transport, encoded by YHR096C [Seq_1183] or YHR096C [Seq_4936].
- ATP + H+ + H2O → ammonium + ITP in the cytoplasm. ATP deamination, no gene assigned.
- ADP + H+ + H2O → ammonium + IDP in the cytoplasm. ADP deamination, no gene assigned.
- deamido-NAD(+) [cytoplasm] ⇌ deamido-NAD(+) [nucleus]. deamino-NAD+ diffusion, no gene assigned.
- 2'-deoxyadenosine [extracellular] → 2'-deoxyadenosine [cytoplasm]. deoxyadenosine transport, no gene assigned.
- deoxycytidine [extracellular] → deoxycytidine [cytoplasm]. deoxycytidine transport, no gene assigned.
- 2'-deoxyguanosine [extracellular] → 2'-deoxyguanosine [cytoplasm]. deoxyguanosine transport, no gene assigned.
- 2'-deoxyinosine [extracellular] → 2'-deoxyinosine [cytoplasm]. deoxyinosine transport, no gene assigned.
- 2'-deoxyuridine [extracellular] → 2'-deoxyuridine [cytoplasm]. deoxyuridine transport, encoded by YBL042C [Seq_1897] or YBL042C [Seq_2089].
- 2'-deoxyuridine + ATP → ADP + dUMP + H+ in the cytoplasm. deoxyuridine kinase (ATP:deoxyuridine), no gene assigned.
- dUMP + H2O → 2'-deoxyuridine + phosphate in the cytoplasm. 5'-nucleotidase (dUMP), encoded by Seq_1067 or Seq_573.
- dUMP [cytoplasm] ⇌ dUMP [nucleus]. dUMP transport, no gene assigned.
- 3'-dephospho-CoA + ATP → ADP + CoA + H+ in the cytoplasm. dephospho-CoA kinase, encoded by YDR196C [Seq_1377]. NOTES: added after Gapfilling;
- dihydrofolic acid [cytoplasm] ⇌ dihydrofolic acid [mitochondrion]. dihydrofolate transport, no gene assigned.
- 7,8-dihydroneopterin 3'-triphosphate + H2O → 7,8-dihydroneopterin 3'-phosphate + diphosphate + H+ in the cytoplasm. dihydroneopterin triphosphate pyrophosphatase, no gene assigned.
- 7,8-dihydroneopterin 3'-phosphate + H2O → 7,8-dihydroneopterin + phosphate in the cytoplasm. dihydroneopterin monophosphate dephosphorylase (EC 3.6.-.-), encoded by YDL100C [Seq_4312].
- 7,8-dihydroneopterin [cytoplasm] ⇌ 7,8-dihydroneopterin [mitochondrion]. dhnpt transport, no gene assigned.
- 7,8-dihydropteroate [cytoplasm] ⇌ 7,8-dihydropteroate [mitochondrion]. dihydropteroate transport, no gene assigned.
- dihydroxyacetone phosphate [mitochondrion] ⇌ dihydroxyacetone phosphate [cytoplasm]. dihydroxyacetone phosphate transport, no gene assigned. PMID 22672422.
- dihydroxyacetone phosphate → methylglyoxal + phosphate in the cytoplasm. methylglyoxal synthase, no gene assigned.
- dihydroxyacetone phosphate [cytoplasm] ⇌ dihydroxyacetone phosphate [endoplasmic reticulum membrane]. dihydroxyacetone phosphate transport, cytoplasm-ER membrane, no gene assigned.
- dihydroxyacetone phosphate [cytoplasm] ⇌ dihydroxyacetone phosphate [lipid particle]. dihydroxyacetone phosphate transport, cytoplasm-lipid particle, no gene assigned.
- diphosphate [cytoplasm] ⇌ diphosphate [peroxisome]. diphosphate transport, no gene assigned.
- dolichyl phosphate [cytoplasm] ⇌ dolichyl phosphate [endoplasmic reticulum]. dolichol phosphate transport, no gene assigned.
- H2O + Dolichyl diphosphate ⇌ dolichyl phosphate + phosphate in the endoplasmic reticulum. Dolichyl-diphosphate phosphohydrolase (EC 3.6.1.43), encoded by YGR036C [Seq_1428]. NOTES: added after new annotation (PR #142)
- Dolichyl beta-D-glucosyl phosphate + G10599 ⇌ dolichyl phosphate + H+ + G00008 in the endoplasmic reticulum. dolichyl beta-D-glucosyl phosphate:D-Glc-alpha-(1->3)-D-Glc-alpha-(1->3)-D-Man-alpha-(1->2)-D-Man-alpha-(1->2)-D-Man-alpha-(1->3)-[D-Man-alpha-(1->2)-D-Man-alpha-(1->3)-[D-Man-alpha-(1->2)-D-Man-alpha-(1->6)]-D-Man-alpha-(1->6)]-D-Man-beta-(1->4)-D-GlcNAc-beta-(1->4)-D-GlcNAc-diphosphodolichol alpha-1,2-glucosyltransferase (EC 2.4.1.256), encoded by YGR227W [Seq_3743]. NOTES: added after new annotation (PR #142)
- dolichyl D-mannosyl phosphate + G10595 ⇌ dolichyl phosphate + H+ + G10596 in the endoplasmic reticulum. Alpha-1,2-mannosyltransferase ALG9 (EC 2.4.1.259) (EC 2.4.1.261) (Asparagine-linked glycosylation protein 9) (Dol-P-Man:Man(6)GlcNAc(2)-PP-Dol alpha-1,2-mannosyltransferase) (Dol-P-Man:Man(8)GlcNAc(2)-PP-Dol alpha-1,2-mannosyltransferase), encoded by YNL219C [Seq_4408]. NOTES: added after new annotation (PR #142)
- dolichyl D-mannosyl phosphate + G10597 ⇌ dolichyl phosphate + G00007 in the endoplasmic reticulum. Alpha-1,2-mannosyltransferase ALG9 (EC 2.4.1.259) (EC 2.4.1.261) (Asparagine-linked glycosylation protein 9) (Dol-P-Man:Man(6)GlcNAc(2)-PP-Dol alpha-1,2-mannosyltransferase) (Dol-P-Man:Man(8)GlcNAc(2)-PP-Dol alpha-1,2-mannosyltransferase), encoded by YNL219C [Seq_4408]. NOTES: added after new annotation (PR #142)
- dolichyl D-mannosyl phosphate + G10596 ⇌ dolichyl phosphate + G10597 in the endoplasmic reticulum. Dol-P-Man:Man(7)GlcNAc(2)-PP-Dol alpha-1,6-mannosyltransferase (EC 2.4.1.260) (Asparagine-linked glycosylation protein 12) (Dolichyl-P-Man:Man(7)GlcNAc(2)-PP-dolichyl-alpha-1,6-mannosyltransferase) (Extracellular mutant protein 39) (Mannosyltransferase ALG12), encoded by YNR030W [Seq_3816]. NOTES: added after new annotation (PR #142)
- Dolichyl beta-D-glucosyl phosphate + G00007 ⇌ dolichyl phosphate + H+ + G10598 in the endoplasmic reticulum. dolichyl beta-D-glucosyl phosphate:D-Man-alpha-(1->2)-D-Man-alpha-(1->2)-D-Man-alpha-(1->3)-[D-Man-alpha-(1->2)-D-Man-alpha-(1->3)-[D-Man-alpha-(1->2)-D-Man-alpha-(1->6)]-D-Man-alpha-(1->6)]-D-Man-beta-(1->4)-D-GlcNAc-beta-(1->4)-D-GlcNAc-diphosphodolichol alpha-1,3-glucosyltransferase (EC 2.4.1.267), encoded by YOR002W [Seq_1049]. NOTES: added after new annotation (PR #142)
- Dolichyl beta-D-glucosyl phosphate + G10598 ⇌ dolichyl phosphate + H+ + G10599 in the endoplasmic reticulum. dolichyl beta-D-glucosyl phosphate:D-Glc-alpha-(1->3)-D-Man-alpha-(1->2)-D-Man-alpha-(1->2)-D-Man-alpha-(1->3)-[D-Man-alpha-(1->2)-D-Man-alpha-(1->3)-[D-Man-alpha-(1->2)-D-Man-alpha-(1->6)]-D-Man-alpha-(1->6)]-D-Man-beta-(1->4)-D-GlcNAc-beta-(1->4)-D-GlcNAc-diphosphodolichol alpha-1,3-glucosyltransferase (EC 2.4.1.265), encoded by YOR067C [Seq_1454]. NOTES: added after new annotation (PR #142)
- dolichyl D-mannosyl phosphate + G00149 ⇌ dolichyl phosphate + H+ + G00140 in the endoplasmic reticulum. GPI mannosyltransferase 4 (EC 2.4.1.-) (GPI mannosyltransferase IV) (GPI-MT-IV), encoded by YOR149C [Seq_1746]. NOTES: added after new annotation (PR #142)
- dolichyl phosphate + UDP-D-glucose ⇌ UDP + Dolichyl beta-D-glucosyl phosphate in the endoplasmic reticulum. UDPglucose:dolichyl-phosphate beta-D-glucosyltransferase (EC 2.4.1.117), encoded by YPL227C [Seq_3989]. NOTES: added after new annotation (PR #142)
- Protein asparagine + G00008 ⇌ H+ + Dolichyl diphosphate + G00009 in the endoplasmic reticulum. Dolichyl-diphosphooligosaccharide--protein glycosyltransferase subunit STT3 (Oligosaccharyl transferase subunit STT3) (EC 2.4.99.18), encoded by YGL022W [Seq_5096]. NOTES: added after new annotation (PR #142)
- H2O + G00009 ⇌ G00171 + D-glucose in the endoplasmic reticulum. Mannosyl-oligosaccharide glucosidase (EC 3.2.1.106) (Processing A-glucosidase I) (Glucosidase I), encoded by YGL027C [Seq_3251]. NOTES: added after new annotation (PR #142)
- H2O + G00171 ⇌ D-glucose + G00010 in the endoplasmic reticulum. Glucosidase 2 subunit alpha (EC 3.2.1.84) (Alpha-glucosidase II subunit alpha) (Glucosidase II subunit alpha) (Reversal of TOR2 lethality protein 2), encoded by YBR229C [Seq_3514]. NOTES: added after new annotation (PR #142)
- H2O + G00010 ⇌ D-glucose + G00011 in the endoplasmic reticulum. Glucosidase 2 subunit alpha (EC 3.2.1.84) (Alpha-glucosidase II subunit alpha) (Glucosidase II subunit alpha) (Reversal of TOR2 lethality protein 2), encoded by YBR229C [Seq_3514]. NOTES: added after new annotation (PR #142)
- 4 H2O + G00011 ⇌ G00012 + 4 D-mannose in the endoplasmic reticulum. Endoplasmic reticulum mannosyl-oligosaccharide 1,2-alpha-mannosidase (EC 3.2.1.113) (ER alpha-1,2-mannosidase) (Man(9)-alpha-mannosidase) (EC 3.2.1.-), encoded by YJR131W [Seq_49]. NOTES: added after new annotation (PR #142)
- H2O + G00011 ⇌ G10694 + D-mannose in the endoplasmic reticulum. alpha 1,2-mannosyloligosaccharide alpha-D-mannohydrolase (EC 3.2.1.113, 3.2.1.-), encoded by YJR131W [Seq_49]. NOTES: added after new annotation (PR #142)
- GDP-alpha-D-mannose + G10694 ⇌ H+ + GDP + G01813 in the endoplasmic reticulum. Initiation-specific alpha-1,6-mannosyltransferase (EC 2.4.1.232) (Outer chain elongation protein 1), encoded by YGL038C [Seq_1966]. NOTES: added after new annotation (PR #142)
- dTTP [extracellular] ⇌ dTTP [cytoplasm]. dTTP uniport, no gene assigned.
- dTTP + H2O → diphosphate + dTMP + H+ in the cytoplasm. dTTP diphosphohydrolase (EC 3.6.1.9), encoded by YJR069C [Seq_3389]. NOTES: added after new annotation (PR #142)
- dTMP + H2O → phosphate + thymidine in the cytoplasm. 5'-nucleotidase (dTMP), encoded by Seq_1067 or Seq_573.
- ATP + thymidine → ADP + dTMP + H+ in the cytoplasm. thymidine kinase (ATP:thymidine), no gene assigned.
- thymidine [extracellular] ⇌ thymidine [cytoplasm]. thymidine transport, no gene assigned.
- dUDP [cytoplasm] ⇌ dUDP [nucleus]. dUDP diffusion, no gene assigned.
- farnesyl diphosphate [cytoplasm] ⇌ farnesyl diphosphate [mitochondrion]. farnesyl diphosphate transport, no gene assigned.
- myristate [extracellular] ⇌ myristate [cytoplasm]. myristate (n-C14:0) transport, no gene assigned.
- myristate [cytoplasm] ⇌ myristate [peroxisome]. fatty acid transport, encoded by YKL188C [Seq_200] and YPL147W [Seq_3237].
- myristate [cytoplasm] ⇌ myristate [endoplasmic reticulum membrane]. myristate transport, cytoplasm-ER membrane, no gene assigned.
- myristate [endoplasmic reticulum membrane] ⇌ myristate [lipid particle]. myristate transport, ER membrane-lipid particle, no gene assigned.
- ATP + FMN + H+ → diphosphate + FAD in the mitochondrion. FMN adenylyltransferase, encoded by YDL045C [Seq_2282].
- formate [mitochondrion] → formate [cytoplasm]. formate transport, no gene assigned.
- formate [extracellular] ⇌ formate [cytoplasm]. formate transport, encoded by YNL065W [Seq_1891] or YNL065W [Seq_3768].
- ATP + D-fructose 1-phosphate → ADP + D-fructose 1,6-bisphosphate + H+ in the cytoplasm. fructose-1-phosphate kinase, no gene assigned.
- GDP [Golgi] ⇌ GDP [cytoplasm]. GDP transport, no gene assigned.
- GDP [cytoplasm] ⇌ GDP [nucleus]. GDP transport, no gene assigned.
- glycerol 3-phosphate [cytoplasm] ⇌ glycerol 3-phosphate [mitochondrion]. glycerol-3-phosphate shuttle, no gene assigned. PMID 22672422.
- glycerol 3-phosphate [mitochondrion] ⇌ glycerol 3-phosphate [mitochondrial membrane]. glycerol 3-phosphate transport, mitochondrion-mitochondrial membrane, no gene assigned.
- guanosine [extracellular] → guanosine [cytoplasm]. guanosine transport, no gene assigned.
- H+ [extracellular] → H+ [cytoplasm]. H+ diffusion, no gene assigned.
- H+ [cytoplasm] ⇌ H+ [endoplasmic reticulum]. H+ diffusion, no gene assigned.
- H+ [cytoplasm] ⇌ H+ [Golgi]. H+ diffusion, no gene assigned.
- H+ [cytoplasm] ⇌ H+ [lipid particle]. H+ diffusion, no gene assigned.
- H+ [cytoplasm] ⇌ H+ [nucleus]. H+ diffusion, no gene assigned.
- H+ [cytoplasm] ⇌ H+ [peroxisome]. H+ diffusion, no gene assigned.
- H+ [cytoplasm] ⇌ H+ [vacuole]. H+ diffusion, no gene assigned.
- palmitoleate [extracellular] ⇌ palmitoleate [cytoplasm]. hexadecenoate (n-C16:1) transport, no gene assigned.
- palmitoleate → 0.253405 fatty acid backbone + 0.254413 C16:1 chain in the cytoplasm. palmitoleate [cytoplasm] SLIME rxn, no gene assigned. NOTES: pseudo-reaction part of the SLIMEr formalism (PR #112); units in mg/gDWh
- palmitoleate [cytoplasm] ⇌ palmitoleate [peroxisome]. fatty acid transport, no gene assigned.
- palmitoleate [cytoplasm] ⇌ palmitoleate [endoplasmic reticulum membrane]. palmitoleate transport, cytoplasm-ER membrane, no gene assigned.
- palmitoleate [cytoplasm] ⇌ palmitoleate [lipid particle]. hexadecenoate (n-C16:1) transport, cytoplasm-lipid particle, no gene assigned.
- palmitoleate [cell envelope] ⇌ palmitoleate [cytoplasm]. palmitoleate transport, cell envelope-cytoplasm, no gene assigned.
- hydrogen peroxide [cytoplasm] ⇌ hydrogen peroxide [nucleus]. hydrogen peroxide transport, no gene assigned.
- 3-hydroxy-3-methylglutaryl-CoA [cytoplasm] ⇌ 3-hydroxy-3-methylglutaryl-CoA [mitochondrion]. hydroxymethylglutaryl-CoA transport, no gene assigned.
- hypoxanthine [extracellular] ⇌ hypoxanthine [cytoplasm]. hypoxanthine transport, no gene assigned.
- indol-3-ylacetaldehyde [cytoplasm] ⇌ indol-3-ylacetaldehyde [mitochondrion]. indole-3-acetaldehyde transport, no gene assigned.
- indol-3-ylacetaldehyde [cytoplasm] ⇌ indol-3-ylacetaldehyde [extracellular]. indole-3-acetaldehyde transport, no gene assigned.
- inosine [extracellular] → inosine [cytoplasm]. inosine transport, no gene assigned.
- ATP + inosine → ADP + H+ + IMP in the cytoplasm. insosine kinase, no gene assigned.
- 1-pyrroline-3-hydroxy-5-carboxylic acid + H+ + H2O → L-4-hydroxyglutamic semialdehyde in the mitochondrion. L-1-pyrroline-3-hydroxy-5-carboxylate spontaneous conversion to L-4-hydroxyglutamate semialdehyde, no gene assigned.
- H+ + L-2-amino-3-oxobutanoate → aminoacetone + CO2 in the cytoplasm. L-2-amino-3-oxobutanoate decarboxylation (spontaneous), no gene assigned.
- aminoacetone + H2O + oxygen → ammonium + hydrogen peroxide + methylglyoxal in the cytoplasm. Aminoacetone:oxygen oxidoreductase(deaminating)(flavin-containing), encoded by Seq_270 or Seq_226. PMID 3086094.
- L-arabinitol [extracellular] ⇌ L-arabinitol [cytoplasm]. L-arabinitol transport, no gene assigned.
- L-arabinitol + NAD → H+ + NADH + L-xylulose in the cytoplasm. L-arabinitol:NAD+ 4-oxidoreductase (L-xylulose-forming) (EC 1.1.1.12), no gene assigned. NOTES: added after the Biolog update (PR #149); rhea:16381;D-arabinose_C Source
- L-arabinose [extracellular] ⇌ L-arabinose [cytoplasm]. L-arabinoase transport, encoded by YHR096C [Seq_1183] or YHR096C [Seq_4936].
- (R)-carnitine [mitochondrion] → (R)-carnitine [cytoplasm]. L-carnitine transport, encoded by YOR100C [Seq_4174].
- erythro-4-hydroxy-L-glutamic acid [cytoplasm] ⇌ erythro-4-hydroxy-L-glutamic acid [mitochondrion]. L-erythro-4-hydroxyglutamate transport, no gene assigned.
- erythro-4-hydroxy-L-glutamic acid [cytoplasm] ⇌ erythro-4-hydroxy-L-glutamic acid [peroxisome]. L-erythro-4-hydroxyglutamate transport, no gene assigned.
- L-glutamic 5-semialdehyde ⇌ 1-pyrroline-5-carboxylate + H+ + H2O in the cytoplasm. L-glutamate 5-semialdehyde dehydratase, no gene assigned.
- L-homoserine [extracellular] ⇌ L-homoserine [cytoplasm]. L-homoserine transport, no gene assigned.
- L-isoleucine [mitochondrion] → L-isoleucine [cytoplasm]. L-isoleucine transport, no gene assigned.
- L-glucitol [extracellular] ⇌ L-glucitol [cytoplasm]. L-sorbitol transport, encoded by YHR096C [Seq_1183] or YHR096C [Seq_4936].
- L-sorbose [extracellular] ⇌ L-sorbose [cytoplasm]. L-sorbose transport, encoded by YHR096C [Seq_1183] or YHR096C [Seq_4936].
- NAD + L-iditol ⇌ H+ + L-sorbose + NADH in the cytoplasm. D-Iditol:NAD+ 2-oxidoreductase (EC 1.1.1.14), encoded by YJR159W [Seq_2189]. NOTES: added after new annotation (PR #142)
- mannan [cytoplasm] ⇌ mannan [endoplasmic reticulum]. mannan transport, no gene assigned.
- mannosylinositol phosphorylceramide A (C24) [Golgi] ⇌ mannosylinositol phosphorylceramide A (C24) [endoplasmic reticulum]. MIPC transport, no gene assigned.
- mannosylinositol phosphorylceramide B (C24) [Golgi] ⇌ mannosylinositol phosphorylceramide B (C24) [endoplasmic reticulum]. MIPC transport, no gene assigned.
- mannosylinositol phosphorylceramide B' (C24) [Golgi] ⇌ mannosylinositol phosphorylceramide B' (C24) [endoplasmic reticulum]. MIPC transport, no gene assigned.
- mannosylinositol phosphorylceramide C (C24) [Golgi] ⇌ mannosylinositol phosphorylceramide C (C24) [endoplasmic reticulum]. MIPC transport, no gene assigned.
- mannosylinositol phosphorylceramide D (C24) [Golgi] ⇌ mannosylinositol phosphorylceramide D (C24) [endoplasmic reticulum]. MIPC transport, no gene assigned.
- mannosylinositol phosphorylceramide A (C26) [Golgi] ⇌ mannosylinositol phosphorylceramide A (C26) [endoplasmic reticulum]. MIPC transport, no gene assigned.
- mannosylinositol phosphorylceramide B (C26) [Golgi] ⇌ mannosylinositol phosphorylceramide B (C26) [endoplasmic reticulum]. MIPC transport, no gene assigned.
- mannosylinositol phosphorylceramide B' (C26) [Golgi] ⇌ mannosylinositol phosphorylceramide B' (C26) [endoplasmic reticulum]. MIPC transport, no gene assigned.
- mannosylinositol phosphorylceramide C (C26) [Golgi] ⇌ mannosylinositol phosphorylceramide C (C26) [endoplasmic reticulum]. MIPC transport, no gene assigned.
- mannosylinositol phosphorylceramide D (C26) [Golgi] ⇌ mannosylinositol phosphorylceramide D (C26) [endoplasmic reticulum]. MIPC transport, no gene assigned.
- NADPH [cytoplasm] ⇌ NADPH [endoplasmic reticulum]. NADPH transport, no gene assigned.
- ammonium [cytoplasm] ⇌ ammonium [mitochondrion]. NH3 transport, no gene assigned.
- NMN [extracellular] → NMN [cytoplasm]. NMN transport, no gene assigned.
- NMN [cytoplasm] ⇌ NMN [nucleus]. NMN transport, no gene assigned.
- NMN [cytoplasm] ⇌ NMN [peroxisome]. NMN transport, no gene assigned.
- oxygen [cytoplasm] ⇌ oxygen [endoplasmic reticulum]. O2 transport, no gene assigned.
- oxygen [cytoplasm] ⇌ oxygen [mitochondrion]. O2 transport, no gene assigned.
- oxygen [extracellular] ⇌ oxygen [cytoplasm]. O2 transport, no gene assigned.
- oxygen [cytoplasm] ⇌ oxygen [peroxisome]. O2 transport, no gene assigned.
- stearate [extracellular] ⇌ stearate [cytoplasm]. octadecanoate (n-C18:0) transport, no gene assigned.
- stearate [cytoplasm] ⇌ stearate [peroxisome]. octadecanoate (n-C18:0) transport, encoded by YKL188C [Seq_200] and YPL147W [Seq_3237]. PMID 8993619.
- stearate → 0.283475 fatty acid backbone + 0.284483 C18:0 chain in the cytoplasm. stearate [cytoplasm] SLIME rxn, no gene assigned. NOTES: pseudo-reaction part of the SLIMEr formalism (PR #112); units in mg/gDWh
- stearate [cytoplasm] ⇌ stearate [endoplasmic reticulum membrane]. stearate transport, cytoplasm-ER membrane, no gene assigned.
- stearate [cytoplasm] ⇌ stearate [lipid particle]. octadecanoate (n-C18:0) transport, cytoplasm-lipid particle, no gene assigned.
- stearate [cell envelope] ⇌ stearate [cytoplasm]. stearate transport, cell envelope-cytoplasm, no gene assigned.
- stearate [mitochondrial membrane] ⇌ stearate [cytoplasm]. stearate transport, mitochondrial membrane-cytoplasm, no gene assigned.
- glutathione disulfide [extracellular] → glutathione disulfide [cytoplasm]. oxidized glutathione uniport, encoded by YJL212C [Seq_2349] or YJL212C [Seq_4597].
- pantetheine 4'-phosphate [cytoplasm] ⇌ pantetheine 4'-phosphate [mitochondrion]. panthetheine 4'-phosphate transport, no gene assigned.
- ATP + H+ + pantetheine 4'-phosphate → 3'-dephospho-CoA + diphosphate in the mitochondrion. panthetheine-phosphate adenylyltransferase, encoded by YGR277C [Seq_1412]. NOTES: added after Gapfilling;
- adenosine 3',5'-bismonophosphate [extracellular] ⇌ adenosine 3',5'-bismonophosphate [cytoplasm]. PAP uniport, no gene assigned.
- adenosine 3',5'-bismonophosphate [cytoplasm] ⇌ adenosine 3',5'-bismonophosphate [mitochondrion]. adenosine 3',5'-bisphosphate transport, encoded by YPR011C [Seq_2884].
- phosphate [cytoplasm] ⇌ phosphate [vacuole]. phosphate transport, encoded by YCR037C [Seq_4525] or YCR037C [Seq_4851].
- protoporphyrinogen [cytoplasm] ⇌ protoporphyrinogen [mitochondrion]. protoporphyrinogen IX transport, no gene assigned.
- PRPP [cytoplasm] ⇌ PRPP [mitochondrion]. PRPP transport, no gene assigned.
- diphosphate [cytoplasm] ⇌ diphosphate [mitochondrion]. pyrophosphate transport, no gene assigned.
- riboflavin [extracellular] → riboflavin [cytoplasm]. riboflavin transport, encoded by YOR306C [Seq_2263] or YOR306C [Seq_3085] or YOR306C [Seq_4512].
- D-ribose [extracellular] → D-ribose [cytoplasm]. ribose transporter, encoded by YHR096C [Seq_1183] or YHR096C [Seq_4936].
- squalene [cytoplasm] ⇌ squalene [endoplasmic reticulum]. squalene transport, no gene assigned.
- H+ + NADPH + oxygen + squalene → (S)-2,3-epoxysqualene + H2O + NADP(+) in the endoplasmic reticulum. squalene epoxidase (NADP) (EC 1.14.14.17), encoded by YDR211W [Seq_3416]. NOTES: added after Gapfilling;
- (S)-2,3-epoxysqualene [endoplasmic reticulum] ⇌ (S)-2,3-epoxysqualene [cytoplasm]. squalene-2,3-epoxide transport, no gene assigned.
- H2O + TMP → phosphate + thiamine in the cytoplasm. thiamin phosphatase, encoded by YDL024C [Seq_260].
- ATP + TMP → ADP + TDP in the cytoplasm. thiamine-phosphate kinase, no gene assigned.
- TDP [cytoplasm] → TDP [mitochondrion]. thiamine diphosphate transport, encoded by YGR096W [Seq_741]. PMID 12411483.
- trehalose [cytoplasm] ⇌ trehalose [vacuole]. trehalose vacuolar transport, no gene assigned.
- tryptophol [cytoplasm] ⇌ tryptophol [extracellular]. tryptophol transport, no gene assigned.
- tryptophol [cytoplasm] ⇌ tryptophol [mitochondrion]. tryptophol transport, no gene assigned.
- H2O [cytoplasm] ⇌ H2O [endoplasmic reticulum]. water diffusion, encoded by YPR192W [Seq_2010].
- H2O [cytoplasm] ⇌ H2O [Golgi]. water diffusion, no gene assigned.
- H2O [cytoplasm] ⇌ H2O [mitochondrion]. water diffusion, no gene assigned.
- H2O [cytoplasm] ⇌ H2O [nucleus]. water diffusion, no gene assigned.
- H2O [cytoplasm] ⇌ H2O [peroxisome]. water diffusion, no gene assigned.
- H2O [cytoplasm] ⇌ H2O [vacuole]. water diffusion, no gene assigned.
- 9H-xanthine [extracellular] ⇌ 9H-xanthine [cytoplasm]. xanthine transport, no gene assigned.
- xanthosine [extracellular] → xanthosine [cytoplasm]. xanthosine transport, no gene assigned.
- xylitol [extracellular] ⇌ xylitol [cytoplasm]. xylitol transport, encoded by YHR096C [Seq_1183] or YHR096C [Seq_4936].
- CoA [cytoplasm] ⇌ CoA [lipid particle]. coenzyme A: cytoplasm to LP, encoded by Seq_4527 or YGR286C [Seq_719]. PMID 22672422. NOTES: added after Gapfilling;
- H+ [cytoplasm] → H+ [mitochondrion]. proton leak, no gene assigned. PMID 22672422.
- 14-demethyllanosterol [extracellular] ⇌ 14-demethyllanosterol [cytoplasm]. 14-demethyllanosterol transport, no gene assigned.
- octanoate [extracellular] ⇌ octanoate [cytoplasm]. octanoate (n-C8:0) transport, no gene assigned.
- octanoate [cytoplasm] ⇌ octanoate [peroxisome]. fatty acid transport, no gene assigned.
- decanoate [extracellular] ⇌ decanoate [cytoplasm]. decanoate (n-C10:0) transport, no gene assigned.
- decanoate [cytoplasm] ⇌ decanoate [peroxisome]. fatty acid transport, no gene assigned.
- laurate [extracellular] ⇌ laurate [cytoplasm]. laurate (n-C12:0) transport, no gene assigned.
- laurate [cytoplasm] ⇌ laurate [peroxisome]. fatty acid transport, encoded by YKL188C [Seq_200] and YPL147W [Seq_3237].
- laurate [cytoplasm] ⇌ laurate [endoplasmic reticulum membrane]. laurate transport, cytoplasm-ER membrane, no gene assigned.
- laurate [endoplasmic reticulum membrane] ⇌ laurate [lipid particle]. laurate transport, ER membrane-lipid particle, no gene assigned.
- butyrate [extracellular] ⇌ butyrate [cytoplasm]. butyrate (n-C4:0) transport, encoded by YNL065W [Seq_1891] or YNL065W [Seq_3768].
- butyrate [cytoplasm] ⇌ butyrate [peroxisome]. butyrate (n-C4:0) transport, cytoplasm-peroxisome, no gene assigned.
- hexanoate [extracellular] ⇌ hexanoate [cytoplasm]. hexanoate (n-C6:0) transport, encoded by YNL065W [Seq_1891] or YNL065W [Seq_3768].
- hexanoate [cytoplasm] ⇌ hexanoate [peroxisome]. hexanoate (n-C6:0) transport, cytoplasm-peroxisome, no gene assigned.
- oleate [extracellular] ⇌ oleate [cytoplasm]. octadecenoate (n-C18:1) transport, no gene assigned.
- oleate → 0.281459 fatty acid backbone + 0.282467 C18:1 chain in the cytoplasm. oleate [cytoplasm] SLIME rxn, no gene assigned. NOTES: pseudo-reaction part of the SLIMEr formalism (PR #112); units in mg/gDWh
- oleate [cytoplasm] ⇌ oleate [peroxisome]. octadecenoate (n-C18:1) transport, cytoplasm-peroxisome, encoded by YKL188C [Seq_200] and YPL147W [Seq_3237].
- oleate [cytoplasm] ⇌ oleate [endoplasmic reticulum membrane]. oleate transport, cytoplasm-ER membrane, no gene assigned.
- oleate [cytoplasm] ⇌ oleate [lipid particle]. octadecenoate (n-C18:1) transport, cytoplasm-lipid particle, no gene assigned.
- oleate [cell envelope] ⇌ oleate [cytoplasm]. oleate transport, cell envelope-cytoplasm, no gene assigned.
- oleate [cytoplasm] ⇌ oleate [mitochondrion]. oleate transport, no gene assigned. NOTES: added after Gapfilling (PR #185); MNXR99110
- malonyl-CoA [cytoplasm] ⇌ malonyl-CoA [endoplasmic reticulum membrane]. malonyl-CoA transport, cytoplasm-ER membrane, no gene assigned.
- lauroyl-CoA [cytoplasm] ⇌ lauroyl-CoA [endoplasmic reticulum membrane]. lauroyl-CoA transport, cytoplasm-ER membrane, no gene assigned.
- myristoyl-CoA [cytoplasm] ⇌ myristoyl-CoA [endoplasmic reticulum membrane]. myristoyl-CoA transport, cytoplasm-ER membrane, no gene assigned.
- palmitoleoyl-CoA(4-) [cytoplasm] ⇌ palmitoleoyl-CoA(4-) [endoplasmic reticulum membrane]. palmitoleoyl-CoA transport, cytoplasm-ER membrane, no gene assigned.
- palmitoleoyl-CoA(4-) + 1-acyl-sn-glycerol 3-phosphate (16:0) → CoA + phosphatidate (1-16:0, 2-16:1) in the endoplasmic reticulum membrane. 1-acyl-sn-glycerol-3-phosphate acyltransferase (1-16:0, 2-16:1), ER membrane (EC 2.3.1.23, 2.3.1.51), encoded by YBR029C [Seq_2170]. NOTES: added after Gapfilling;
- phosphatidate (1-16:0, 2-16:1) [endoplasmic reticulum membrane] ⇌ phosphatidate (1-16:0, 2-16:1) [mitochondrial membrane]. phosphatidate (1-16:0, 2-16:1) transport, ER membrane-mitochondrial membrane, no gene assigned.
- phosphatidate (1-16:0, 2-16:1) [endoplasmic reticulum membrane] ⇌ phosphatidate (1-16:0, 2-16:1) [Golgi membrane]. phosphatidate (1-16:0, 2-16:1) transport, ER membrane-Golgi membrane, no gene assigned.
- phosphatidate (1-16:0, 2-16:1) + ATP ⇌ ADP + 1,2-diacylglycerol 3-diphosphate (1-16:0, 2-16:1) in the Golgi membrane. PA kinase (1-16:0, 2-16:1), Golgi membrane, no gene assigned.
- phosphatidate (1-16:0, 2-16:1) [endoplasmic reticulum membrane] ⇌ phosphatidate (1-16:0, 2-16:1) [vacuolar membrane]. phosphatidate (1-16:0, 2-16:1) transport, ER membrane-vacuolar membrane, no gene assigned.
- phosphatidate (1-16:0, 2-16:1) + ATP ⇌ ADP + 1,2-diacylglycerol 3-diphosphate (1-16:0, 2-16:1) in the vacuolar membrane. PA kinase (1-16:0, 2-16:1), vacuolar membrane, no gene assigned.
- phosphatidate (1-16:0, 2-16:1) [cell envelope] ⇌ phosphatidate (1-16:0, 2-16:1) [endoplasmic reticulum membrane]. phosphatidate (1-16:0, 2-16:1) transport, cell envelope-ER membrane, no gene assigned.
- phosphatidate (1-16:0, 2-16:1) [endoplasmic reticulum membrane] → 0.64487 phosphatidate backbone [endoplasmic reticulum membrane] + 0.256429 C16:0 chain [cytoplasm] + 0.254413 C16:1 chain [cytoplasm]. phosphatidate (1-16:0, 2-16:1) [endoplasmic reticulum membrane] SLIME rxn, no gene assigned. NOTES: pseudo-reaction part of the SLIMEr formalism (PR #112); units in mg/gDWh
- phosphatidate backbone [endoplasmic reticulum membrane] → phosphatidate backbone [cytoplasm]. phosphatidate transport, no gene assigned. NOTES: pseudo-reaction part of the SLIMEr formalism (PR #112); units in mg/gDWh
- palmitoleoyl-CoA(4-) + 1-acyl-sn-glycerol 3-phosphate (16:1) → CoA + phosphatidate (1-16:1, 2-16:1) in the endoplasmic reticulum membrane. 1-acyl-sn-glycerol-3-phosphate acyltransferase (1-16:1, 2-16:1), ER membrane (EC 2.3.1.23, 2.3.1.51), encoded by YBR029C [Seq_2170]. NOTES: added after Gapfilling;
- phosphatidate (1-16:1, 2-16:1) [endoplasmic reticulum membrane] ⇌ phosphatidate (1-16:1, 2-16:1) [mitochondrial membrane]. phosphatidate (1-16:1, 2-16:1) transport, ER membrane-mitochondrial membrane, no gene assigned.
- phosphatidate (1-16:1, 2-16:1) [endoplasmic reticulum membrane] ⇌ phosphatidate (1-16:1, 2-16:1) [Golgi membrane]. phosphatidate (1-16:1, 2-16:1) transport, ER membrane-Golgi membrane, no gene assigned.
- phosphatidate (1-16:1, 2-16:1) + ATP ⇌ ADP + 1,2-diacylglycerol 3-diphosphate (1-16:1, 2-16:1) in the Golgi membrane. PA kinase (1-16:1, 2-16:1), Golgi membrane, no gene assigned.